Zip8 regulator 2 family protein
KEGG ortholog K29057
Symbol: C9ORF85

## Genes in model organisms
* Homo sapiens (human): C9orf85
* Drosophila melanogaster (fruit fly): CG8675
* Arabidopsis thaliana (thale cress): AT3G02220
* Rattus norvegicus (rat): C5h9orf85, C1h9orf85
* Oryza sativa japonica (Japanese rice): 4327030
